Figure illustrates the mechanism by which kaempferol enhances sensitivity to anti-digestive system tumor drugs
The potential of kaempferol in digestive system tumors: recent advances and mechanistic insights. Xunxing Hao, et al. Discov Oncol. 2024 Dec;15(NA). PMC11568081, F5

The figure illustrates the mechanism by which kaempferol enhances sensitivity to anti-digestive system tumor drugs. Kaempferol plays a crucial role in overcoming 5-Fluorouracil resistance by regulating the miR-326-hnRNPA1/A2/PTBP1-PKM2 axis. It inhibits 5-Fluorouracil resistance through the modulation of JAK/STAT3, MAPK, PI3K/AKT, and NF-κB expression. When combined with TRAIL, kaempferol upregulates the expression of TRAIL receptors DR5 and DR4, leading to induced apoptosis in tumor cells. Additionally, kaempferol enhances the sensitivity of pancreatic cancer cells to Erlotinib by inhibiting the EGFR and PI3K/AKT signaling pathways. Furthermore, in combination with Doxorubicin, kaempferol suppresses the migration and invasion of liver cancer cells by inhibiting the PI3K/mTOR/MMP signaling pathway

Candidate Homo sapiens genes, from OCR of the figure and alias matching: EGFR, STAT3, BID, HNRNPA1, BAX, PTBP1
